Organism: Pseudomonas aeruginosa PAO1
Location: Unknown
General function: DNA repair
Specific function: catalytic activity

Gene Ontology:
Function: catalytic activity
Process: DNA repair

Protein: conserved hypothetical protein (PA4392); also called ybaZ